Organism: Aspergillus ustus

Member: Aspergilol synthase AuAP450, gene AuAP450, UniProt P9WEP1, EC 1.-.-.-
  Cofactors: heme
  Location: Membrane; Single-pass membrane protein
  Function: Cytochrome P450 monooxygenase; part of the gene cluster that mediates the biosynthesis of aspergiltriene A, aspergildienes A-D and aspergilols A-D (PubMed:33480256). The bifunctional terpene synthase AuAS converts DMAPP and IPP into sesterterpenes (PubMed:33480256). The C-terminal prenyltransferase (PT) domain of AuAS catalyzes formation of GFPP, whereas the N-terminal terpene cyclase (TC) domain catalyzes the cyclization of GFPP into 5 distinct sesterterpenes: aspergiltriene A, aspergildiene A, aspergildiene B, aspergildiene C and aspergildiene D (PubMed:33480256). The cytochrome P450 monooxygenase AP450 then hydroxylates the aspergildienes A, B, C and D to yield the corresponding sesterterpene alcohols, aspergilols A-D (PubMed:33480256).
  Evidence for the pathway: experimental (PMID:33480256)
Member: Aspergildiene synthase, gene AuAS, UniProt P9WEP0, EC 4.2.3.-, 2.5.1.29, 2.5.1.81
  isopentenyl diphosphate + (2E,6E)-farnesyl diphosphate => (2E,6E,10E)-geranylgeranyl diphosphate + diphosphate [RHEA:17653] PMID:33480256
  isopentenyl diphosphate + (2E,6E,10E)-geranylgeranyl diphosphate => (2E,6E,10E,14E)-geranylfarnesyl diphosphate + diphosphate [RHEA:25694] PMID:33480256
  Cofactors: Mg(2+)
  Evidence for the pathway: experimental (PMID:33480256)

Pathway: terpenoid biosynthesis (secondary metabolite biosynthesis) in Aspergillus ustus.
